MNXR144523: Fatty-acyl-CoA:mucus-glycoprotein fatty-acyltransferase

Reaction: hexadecanoyl-CoA + a glycoprotein = CoA + O-hexadecanoyl-L-serine residue
Not balanced or not checked.
EC numbers: 2.3.1.142 (glycoprotein O-fatty-acyltransferase)

The same reaction in each source database:
- ModelSEED rxn02824 (Fatty-acyl-CoA:mucus-glycoprotein fatty-acyltransferase; R04021; fatty-acyl-CoA:mucus-glycoprotein fatty-acyltransferase; glycoprotein O-fatty-acyltransferase; protein acyltransferase): Palmitoyl-CoA + Mucus glycoprotein = CoA + O-Palmitoylglycoprotein
